Tunicamycin (part 1 of 2)
Mus musculus, Comparative Toxicogenomics Database, MeSH D014415

Tunicamycin results in increased expression of mRNA:
- Abcb1b, Abcc1, Abce1, Acer3, Acsl5, Acvr1c, Adipoq, Ak5, Akr1c21, Ank2, Anxa4, Arfgap3, Ascc2, Atf3, Atp2a2, Atp6v1g2, Atp7b, B3galt1, Bcl11a, Bcl2, Bcl3, Bcl6, Blzf1, Bmp2, Bmp8a, Brix1, Cacna1c, Cacnb2, Cad, Camk1g, Ccar1, Ccnt2, Cd55, Cdc27, Cdc45, Cdca3, Cdh1, Cdh10, Cdh2, Cdk2ap2, Cdk7, Cflar, Chst2, Cilk1, Ckm, Ckmt2, Cldn4, Cldn6, Clic5, Col4a5, Cop1, Copa, Cpa4, Creb3l2, Csnk1d, Csrnp1, Cyp2c37, Dgkk, Dlst, Dmtf1, Dscam, Dusp16, Ebf1, Edil3, Eef1a2, Efnb2, Eif4e, Eif5, Epha1, Erbin, Ereg, Ern1, Erp44, Errfi1, Fabp4, Galc, Gas2, Gas2l3, Glrx3, Glt8d1, Gngt1, Golph3, Golph3l, Gpr27, Gpr85, Gpx3, Grm2, Grpr, Gucy1a1, Gucy2g, Hk2, Hspa13, Hspb6, Hspb7, Igf2r, Itgam, Itgb2l, Jam3, Jun, Junb, Jund, Kat2b, Kat7, Kcnmb2, Kctd15, Kctd7, Khsrp, Lgals3, Lman1, Maff, Map3k7, Mapk8, Mast4, Mmp17, Muc20, Mvd, Mycbpap, Myo1d, Nap1l2, Ncoa5, Nfil3, Nfkbiz, Nfxl1, Nktr, Nkx1-2, Nrip1, Pacsin3, Pbx2, Pcdh9, Pde4d, Pdgfd, Pdia3, Pdia4, Pdia6, Phkb, Pnrc2, Ppan, Ppp1r14c, Ppp2r5e, Ppp3ca, Prkar1a, Prkca, Prkce, Prkx, Pth2r, PTP, Rel, Rgs18, Rin1, Rnf144b (PMID 17127020)
- Rps6kb1, Scd1, Sf3a1, Siah2, Slc13a1, Slc13a5, Slc1a3, Slc22a3, Slc28a2, Slc35a2, Slc35b1, Slc7a11, Slc7a12, Slc8a1, Snip1, Socs3, Socs4, St3gal4, Steap2, Stk17b, Stt3a, Syvn1, Tgfb1i1, Tgfbrap1, Tiparp, Tmod1, Tmx3, Tnfrsf19, Tnk1, Tnnc2, Top1, Top2b, Trp53inp1, Tsks, Uba5, Vcan, Vcpip1, Wfs1, Wnk4, Wnt5a, Zfp638 (PMID 17127020)
- Apcs, Cidec, Dgat1, Edem1, Il6, Plin2, Ppargc1a, Ppargc1b, Saa3, Tnf, Xbp1 (PMID 22414386)
- Eif2ak3, Gclc, Gsr, Nfe2l2, Nqo1, Psmb5, Psmb6 (PMID 22959925)
- Atf4, Atf6, Calr, Dnajb9, Herpud1, Manf (PMID 22001960)
- Atf5, Hspa9, Hspd1, Lonp1 (PMID 28942281)
- Fasn, Sesn2, Srebf1 (PMID 32407927)
- Hspa5, Mt1, Mt2 (PMID 15019097)
- Cyp2a5, Ugt1a1 (PMID 35341795)
- Ero1a, Ero1b (PMID 12752442)
- Hes1, Hey1 (PMID 22115781)
- Hif1a, Slc2a3 (PMID 24370435)
- Trib3, Vldlr (PMID 29289645)
- Atg5 (PMID 29793971)
- Ddit3 (PMID 10542372)
- Fgf21 (PMID 23123503)
- Hmox1 (PMID 30253173)
- Ibtk (PMID 24648495)
- Jagn1 (PMID 26882284)
- Rora (PMID 28698385)

Tunicamycin results in decreased expression of mRNA:
- Abcc3, Acaa2, Acacb, Adam23, Agk, Ahsa1, Anxa6, Ap1b1, Apoc2, Arrb1, Atp6v1g1, Atp8a1, Bcl2, Birc6, Bmp1, Calm3, Camk1d, Camk4, Casp4, Casp6, Cdca7, Cdca8, Cdh22, Cdk6, Cdkn1c, Cgref1, Clec11a, Clstn1, Cpd, Cradd, Ctnna1, Ctnnbl1, Ctnnd2, Cul4a, Cyb561d1, Cyp2g1, Cyp39a1, Cyp3a44, Cyp8b1, Dicer1, Dnajc15, Dnajc17, Dpyd, Dusp1, E2f5, E2f8, Epha7, Erbb3, Fabp3, Fbp1, Fbxw11, Fbxw19, Fmo1, Fuca2, G6pc1, Gadd45b, Gadd45gip1, Gclm, Gga2, Gmeb1, Gnas, Gnb1, Gngt2, Gnrhr, Gpi1, Gpr146, Gsta4, Gstk1, Gstm3, Gstm7, Gstt1, H2bc18, Herc3, Hif1an, Hsbp1, Hspa1b, Hspb3, Htr7, Igf1r, Igf2r, Ikbkg, Itgb1, Kcnj16, Lcmt1, Lman2l, Man1a, Map2k7, Mapk14, Mapkapk5, Marchf2, Med1, Mgst1, Mgst3, Mmp15, Mt4, Nat8f2, Ndor1, Ndufa5, Ndufb4, Ndufs4, Nmt2, Nr2f2, Ogdh, Pank1, Pank3, Pcca, Pcdh7, Pcdhb9, Pcdhga12, Pdap1, Pdcd10, Pdia2, Pdk4, Pik3r1, Pink1, Ppp2cb, Ppp3cb, Prdx6, Prkaa1, Prkag2, Prss21, Psma2, Psmb10, Ptk6, Ptpn9, Ptprf, Rfk, Ror1, Rps6ka4, Sdhd, Skap2, Slc23a1, Slc23a2, Slc37a4, Slc40a1, Slc4a4, Slc9a3, Socs2, Sod1, St3gal2, Sult1b1, Tbk1, Tial1, Tmlhe, Tnfsf10, Trp53inp2, Txnrd2, Umps, Upb1, Usp25 (PMID 17127020)
- Usp34, Vcan, Vipr1, Vmn1r13, Zfp106, Zmat3, Zmynd8 (PMID 17127020)
- Flt1, Kdr, Pgf, Slc2a1 (PMID 24370435)
- Acox1, Lsr, Ppara (PMID 22414386)
- Foxo1 (PMID 36030031)
- Ppargc1a (PMID 28482072)

Tunicamycin results in increased expression of protein:
- Atf4, Ibtk (PMID 24648495)
- Eif2ak3, Ern1 (PMID 36030031)
- Nqo1, Vldlr (PMID 29289645)
- Atf6 (PMID 25160872)
- Ddit3 (PMID 16330322)
- Fgf21 (PMID 23123503)
- Hsp90b1 (PMID 20477944)
- Hspa5 (PMID 18799549)
- P4hb (PMID 32740777)
- Psen1 (PMID 22115781)
- Rora (PMID 28698385)
- Sesn2 (PMID 32407927)
- Srxn1 (PMID 27358234)

Tunicamycin results in increased cleavage of protein:
- Casp3, Casp9 (PMID 14747384)
- Atf6 (PMID 24648495)
- Casp12 (PMID 17003819)
- Notch1 (PMID 22115781)
- Srebf1 (PMID 22414386)

Tunicamycin results in increased expression of protein modified form:
- Casp3, Casp7, Casp9, Parp1 (PMID 31330229)
- Eif2s1 (PMID 25160872)
- Nfe2l2 (PMID 29289645)

Tunicamycin results in increased phosphorylation of protein:
- Eif2a (PMID 20015086)
- Eif2ak3 (PMID 16330322)
- Eif2s1 (PMID 24648495)
- Ern1 (PMID 22001960)

Tunicamycin results in decreased expression of protein:
- Mpc1 (PMID 38992767)
- Ppargc1a (PMID 28482072)

Tunicamycin results in increased activity of protein:
- Nfe2l2 (PMID 30203046)
- Stat5b (PMID 30114225)

Tunicamycin results in increased expression of:
- Ddit3 (PMID 20015086)

Tunicamycin results in decreased phosphorylation of protein:
- Eif2s1 (PMID 36030031)

Tunicamycin results in increased lipidation of protein:
- Map1lc3b (PMID 29793971)

Tunicamycin affects the localization of protein:
- Nfe2l2 (PMID 30253173)

Tunicamycin results in decreased activity of protein:
- Nr1i3 (PMID 30203046)

Tunicamycin results in decreased glycosylation of protein:
- Serpinh1 (PMID 16330322)

Tunicamycin results in increased expression of mRNA alternative form:
- Xbp1 (PMID 21321189)

Tunicamycin results in increased expression of protein alternative form:
- Xbp1 (PMID 36030031)

Tunicamycin results in increased splicing of mRNA:
- Xbp1 (PMID 16330322)

Interactions in context:
- Tunicamycin inhibits the reaction [corilagin inhibits the reaction [Morphine results in increased expression of AIF1 protein]] (PMID 37394652)
- HSPA5 protein affects the reaction [[Tunicamycin co-treated with HRAS protein] results in increased phosphorylation of AKT1 protein] (PMID 24898257)
- [Tunicamycin co-treated with HRAS protein] results in increased phosphorylation of AKT1 protein (PMID 24898257)
- Tosylphenylalanyl Chloromethyl Ketone inhibits the reaction [Tunicamycin inhibits the reaction [Tretinoin results in increased activity of ALPL protein]] (PMID 10567916)
- Tunicamycin inhibits the reaction [Tretinoin results in increased activity of ALPL protein] (PMID 10567916)
- 1,2-dithiol-3-thione inhibits the reaction [Tunicamycin results in increased expression of ATF4 mRNA] (PMID 22959925)
- [ATG5 protein mutant form results in increased susceptibility to Tunicamycin] which results in increased expression of ATF4 mRNA (PMID 29793971)
- EIF2AK3 gene mutant form inhibits the reaction [Tunicamycin results in increased expression of ATF4 mRNA] (PMID 24648495)
- EIF2AK3 gene mutant form inhibits the reaction [Tunicamycin results in increased expression of ATF4 protein] (PMID 24648495)
- 1,2-dithiol-3-thione inhibits the reaction [Tunicamycin results in increased expression of ATF6 mRNA] (PMID 22959925)
- 3-N-1(spermine)-7, 24-dihydroxy-5-cholestane 24-sulfate inhibits the reaction [Tunicamycin results in increased expression of ATF6 protein] (PMID 29894845)
- EIF2AK3 gene mutant form inhibits the reaction [Tunicamycin results in increased expression of ATF6 protein] (PMID 24648495)
- ATG5 protein mutant form inhibits the reaction [Tunicamycin results in increased lipidation of MAP1LC3B protein] (PMID 29793971)
- ATG5 protein mutant form results in increased susceptibility to Tunicamycin (PMID 29793971)
- [ATG5 protein mutant form results in increased susceptibility to Tunicamycin] which results in increased expression of DDIT3 mRNA (PMID 29793971)
- [ATG5 protein mutant form results in increased susceptibility to Tunicamycin] which results in increased expression of DNAJB9 mRNA (PMID 29793971)
- [ATG5 protein mutant form results in increased susceptibility to Tunicamycin] which results in increased expression of EIF2AK3 mRNA (PMID 29793971)
- [ATG5 protein mutant form results in increased susceptibility to Tunicamycin] which results in increased expression of HSPA5 mRNA (PMID 29793971)
- [ATG5 protein mutant form results in increased susceptibility to Tunicamycin] which results in increased expression of PPP1R15A mRNA (PMID 29793971)
- [ATG5 protein mutant form results in increased susceptibility to Tunicamycin] which results in increased expression of SQSTM1 protein (PMID 29793971)
- [ATG5 protein mutant form results in increased susceptibility to Tunicamycin] which results in increased expression of XBP1 mRNA (PMID 29793971)
- 4-phenylbutyric acid inhibits the reaction [Tunicamycin results in increased expression of CASP3 protein modified form] (PMID 32407927)
- Luteolin inhibits the reaction [Tunicamycin results in increased expression of CASP3 protein modified form] (PMID 32407927)
- [spautin-1 results in decreased susceptibility to Tunicamycin] which results in decreased expression of CASP3 protein modified form (PMID 29793971)
- TRP53 protein affects the reaction [HR protein affects the reaction [Tunicamycin results in increased activity of CASP3 protein]] (PMID 20886113)
- Tunicamycin inhibits the reaction [corilagin inhibits the reaction [Morphine results in increased cleavage of CASP3 protein]] (PMID 37394652)
- Tunicamycin inhibits the reaction [TNF protein results in increased expression of CCL2 protein] (PMID 18799549)
- CEBPB protein inhibits the reaction [Tunicamycin results in decreased expression of PPARGC1A protein] (PMID 28482072)
- 1,2-dithiol-3-thione inhibits the reaction [Tunicamycin results in increased expression of DDIT3 mRNA] (PMID 22959925)
- 4-phenylbutyric acid inhibits the reaction [Tunicamycin results in increased expression of DDIT3 mRNA] (PMID 32407927)
- 4-phenylbutyric acid inhibits the reaction [Tunicamycin results in increased expression of DDIT3 protein] (PMID 32407927)
- Amiloride inhibits the reaction [Tunicamycin results in increased expression of DDIT3] (PMID 20015086)
- benzyloxycarbonylleucyl-leucyl-leucine aldehyde inhibits the reaction [1,2-dithiol-3-thione inhibits the reaction [Tunicamycin results in increased expression of DDIT3 mRNA]] (PMID 22959925)
- Bortezomib inhibits the reaction [1,2-dithiol-3-thione inhibits the reaction [Tunicamycin results in increased expression of DDIT3 mRNA]] (PMID 22959925)
- EIF2AK3 gene mutant form inhibits the reaction [Tunicamycin results in increased expression of DDIT3 protein] (PMID 24648495)
- EIF2S1 protein mutant form inhibits the reaction [Tunicamycin results in increased expression of DDIT3 protein] (PMID 16330322)
- Exenatide inhibits the reaction [Tunicamycin results in increased expression of DDIT3 protein] (PMID 30253173)
- Luteolin inhibits the reaction [Tunicamycin results in increased expression of DDIT3 mRNA] (PMID 32407927)
- Luteolin inhibits the reaction [Tunicamycin results in increased expression of DDIT3 protein] (PMID 32407927)
- PTPN1 gene mutant form promotes the reaction [Tunicamycin results in increased expression of DDIT3 protein] (PMID 22509299)
- [Resveratrol results in decreased activity of MTOR protein] inhibits the reaction [Tunicamycin results in increased expression of DDIT3 mRNA] (PMID 21321189)
- Tretinoin promotes the reaction [Tunicamycin results in increased expression of DDIT3 mRNA] (PMID 10542372)
- 1,2-dithiol-3-thione inhibits the reaction [Tunicamycin results in increased expression of EIF2AK3 mRNA] (PMID 22959925)
- benzyloxycarbonylleucyl-leucyl-leucine aldehyde inhibits the reaction [1,2-dithiol-3-thione inhibits the reaction [Tunicamycin results in increased expression of EIF2AK3 mRNA]] (PMID 22959925)
- Bortezomib inhibits the reaction [1,2-dithiol-3-thione inhibits the reaction [Tunicamycin results in increased expression of EIF2AK3 mRNA]] (PMID 22959925)
- EIF2AK3 gene mutant form inhibits the reaction [Tunicamycin results in increased expression of EIF2S1 protein] (PMID 24648495)
- EIF2AK3 gene mutant form inhibits the reaction [Tunicamycin results in increased expression of IBTK mRNA] (PMID 24648495)
- EIF2AK3 gene mutant form inhibits the reaction [Tunicamycin results in increased expression of IBTK protein] (PMID 24648495)
- EIF2AK3 gene mutant form inhibits the reaction [Tunicamycin results in increased phosphorylation of EIF2S1 protein] (PMID 29449374)
- EIF2AK3 gene mutant form results in increased susceptibility to Tunicamycin (PMID 24648495)
- Exenatide inhibits the reaction [Tunicamycin results in increased phosphorylation of EIF2AK3 protein] (PMID 30253173)
- Ketoconazole inhibits the reaction [Tunicamycin results in increased phosphorylation of EIF2AK3 protein] (PMID 16330322)
- PTPN1 gene mutant form promotes the reaction [Tunicamycin results in increased activity of and results in increased phosphorylation of EIF2AK3 protein] (PMID 22509299)
- [Tunicamycin co-treated with HRAS protein] results in increased expression of EIF2AK3 protein (PMID 24898257)
- Tunicamycin promotes the reaction [PTPN1 protein binds to EIF2AK3 protein] (PMID 29894845)
- Tunicamycin results in increased activity of and results in increased phosphorylation of EIF2AK3 protein (PMID 22509299)
- Tunicamycin inhibits the reaction [[EIF2AK4 gene mutant form affects the susceptibility to Amino Acids deficiency] which results in increased phosphorylation of RPS6KB1 protein] (PMID 29449374)
- EIF2S1 protein mutant form inhibits the reaction [Tunicamycin results in increased phosphorylation of EIF2S1 protein] (PMID 30385349)
- Exenatide inhibits the reaction [Tunicamycin results in increased phosphorylation of EIF2S1 protein] (PMID 30253173)
- PTPN1 gene mutant form promotes the reaction [Tunicamycin results in increased activity of and results in increased phosphorylation of EIF2S1 protein] (PMID 22509299)
- Tunicamycin results in increased activity of and results in increased phosphorylation of EIF2S1 protein (PMID 22509299)
- Amiloride inhibits the reaction [Tunicamycin results in increased phosphorylation of and results in increased activity of ERN1 protein] (PMID 20015086)
- Exenatide inhibits the reaction [Tunicamycin results in increased phosphorylation of ERN1 protein] (PMID 30253173)
- [Tunicamycin co-treated with HRAS protein] results in increased expression of ERN1 protein (PMID 24898257)
- Tunicamycin promotes the reaction [PTPN1 protein binds to ERN1 protein] (PMID 29894845)
- Tunicamycin results in increased phosphorylation of and results in increased activity of ERN1 protein (PMID 20015086)
- 4-phenylbutyric acid inhibits the reaction [Tunicamycin results in increased expression of FASN mRNA] (PMID 32407927)
- Luteolin inhibits the reaction [Tunicamycin results in increased expression of FASN mRNA] (PMID 32407927)
- FGF21 protein inhibits the reaction [Tunicamycin promotes the reaction [PPARD gene mutant form results in increased expression of VLDLR mRNA]] (PMID 29289645)
- FGF21 protein inhibits the reaction [Tunicamycin promotes the reaction [PPARD gene mutant form results in increased uptake of Triglycerides]] (PMID 29289645)
- FGF21 protein inhibits the reaction [Tunicamycin results in increased expression of VLDLR mRNA] (PMID 29289645)
- FGF21 protein inhibits the reaction [Tunicamycin results in increased expression of VLDLR protein] (PMID 29289645)
- Tunicamycin inhibits the reaction [FGF21 protein inhibits the reaction [PPARD gene mutant form results in increased uptake of Triglycerides]] (PMID 29289645)
- NFE2L2 mRNA affects the reaction [Tunicamycin results in increased expression of GCLC mRNA] (PMID 22959925)
- NFE2L2 mRNA affects the reaction [Tunicamycin results in increased expression of GSR mRNA] (PMID 22959925)
- Exenatide inhibits the reaction [Tunicamycin results in increased expression of HMOX1 mRNA] (PMID 30253173)
- 2-(4-morpholinyl)-8-phenyl-4H-1-benzopyran-4-one inhibits the reaction [[Tunicamycin co-treated with HRAS protein] results in increased expression of PCNA protein] (PMID 24898257)
- HSPA5 protein affects the reaction [[Tunicamycin co-treated with HRAS protein] results in increased phosphorylation of RB1 protein] (PMID 24898257)
